INA22 (SGD:S000001463)
Organism: Saccharomyces cerevisiae S288C
Type: Gene Ontology causal activity model

Annotated activities:
- INA22 acts in mitochondrial proton-transporting ATP synthase complex assembly [mutant phenotype: PMID 24942160]
- INA22 has no recorded molecular function [no data found: GO_REF:0000015]
Other statements:
- INA22 (located in mitochondrial inner membrane) [direct assay: PMID 24942160]
- INA22 (located in mitochondrion) [high throughput direct assay: PMID 14562095]
- INA22 (part of INA complex) [physical interaction: PMID 24942160]